Reaction: 4 NADH + 4 ALDH = Enzyme-ligand complex
Not balanced or not checked.
Compounds:
- NADH (MNXM10; chebi:57945), C21H27N7O14P2, charge -2, SMILES NC(=O)C1=CN([C@@H]2O[C@H](COP(=O)([O-])OP(=O)([O-])OC[C@H]3O[C@@H](N4C=NC5=C4N=CN=C5N)[C@H](O)[C@@H]3O)[C@@H](O)[C@H]2O)C=CC1
- ALDH (MNXM1100207; sabiorkM:31135)
- Enzyme-ligand complex (MNXM162296; sabiorkM:29030)

The same reaction in each source database:
- SABIO-RK: 4 NADH + 4 ALDH = Enzyme-ligand complex

Names: aldehyde dehydrogenase (NAD(+))
EC numbers: 1.2.1.3 (aldehyde dehydrogenase (NAD(+)))
Source identifiers: SABIO-RK 15094
MetaNetX MNXR172869
